Reaction: spermidine (MNXM124) + 2 (E)-sinapoyl-CoA (MNXM953) = N(1),N(8)-bis[(E)-sinapoyl]-spermidine (MNXM146596) + 2 H(+) (MNXM1) + 2 CoA (MNXM727276)
Mass and charge balanced.
Compounds:
- spermidine (MNXM124; chebi:57834), C7H22N3, charge 3, SMILES [NH3+]CCCC[NH2+]CCC[NH3+]
- (E)-sinapoyl-CoA (MNXM953; chebi:57393), C32H42N7O20P3S, charge -4, SMILES COC1=CC(/C=C/C(=O)SCCNC(=O)CCNC(=O)[C@H](O)C(C)(C)COP(=O)([O-])OP(=O)([O-])OC[C@H]2O[C@@H](N3C=NC4=C3N=CN=C4N)[C@H](O)[C@@H]2OP(=O)([O-])[O-])=CC(OC)=C1O
- N(1),N(8)-bis[(E)-sinapoyl]-spermidine (MNXM146596; chebi:85006), C29H40N3O8, charge 1, SMILES COC1=CC(/C=C/C(=O)NCCCC[NH2+]CCCNC(=O)/C=C/C2=CC(OC)=C(O)C(OC)=C2)=CC(OC)=C1O
- H(+) (MNXM1; mnx:PROTON), H, charge 1, SMILES [H+]
- CoA (MNXM727276; chebi:57287), C21H32N7O16P3S, charge -4, SMILES CC(C)(COP(=O)([O-])OP(=O)([O-])OC[C@H]1O[C@@H](N2C=NC3=C2N=CN=C3N)[C@H](O)[C@@H]1OP(=O)([O-])[O-])[C@@H](O)C(=O)NCCC(=O)NCCS

The same reaction in each source database:
- KEGG: 2 Sinapoyl-CoA + Spermidine <=> 2 CoA + N1,N8-Bis(sinapoyl)spermidine
- MetaCyc: 2 sinapoyl-CoA + spermidine = 2 coenzyme A + N1,N8-bis(sinapoyl)-spermidine + 2 H+
- Rhea: 2 (E)-sinapoyl-CoA + spermidine = N(1),N(8)-bis[(E)-sinapoyl]-spermidine + 2 CoA + 2 H(+)
- ModelSEED: Spermidine + 2 Sinapoyl-CoA = 2 CoA + 2 H+ + N1,N8-bis(sinapoyl)-spermidine

Names: sinapoyl-CoA:spermidine N-sinapoyltransferase; spermidine disinapoyl transferase
EC numbers: 2.3.1.248 (spermidine disinapoyl transferase)
Source identifiers: KEGG R11199, MetaCyc RXN-16472, Rhea 45168, ModelSEED rxn43734
MetaNetX MNXR114497
